IAA-Ala (cpd27274) in ModelSEED biochemistry

formula C13H13N2O3, charge -1, mass 246.0; SMILES C[C@H](NC(=O)Cc1c[nH]c2ccccc12)C(=O)[O-]; InChIKey FBDCJLXTUCMFLF-QMMMGPOBSA-M

Synonyms: (indol-3-yl)acetyl-L-alanine; indole-3-acetyl-L-alanine; indole-3-acetyl-ala; indole-3-acetyl-alanine

MetaCyc INDOLE-3-ACETYL-ALA

Formed in:
- ATP + L-Alanine + Indoleacetate <=> PPi + AMP + H+ + IAA-Ala (rxn23820, EC 6.3.-.-)
- IAA-Ala [inside] <=> IAA-Ala [outside] (rxn31819)
Consumed in:
- H2O + IAA-Ala <=> L-Alanine + Indoleacetate (rxn23826, EC 3.5.1.-, 3.5.1.M7)